Possible Homo sapiens genes, matched automatically to the figure's text: IH, RAMP2, RAMP1

Caption: Metabolic pathway of mannan in R. albus NE1. The metabolic pathway of mannan involving two MPs and CE is illustrated. PMM, phosphomannose mutase; PMI, mannose 6-phosphate isomerase.
Paper: Metabolic Mechanism of Mannan in a Ruminal Bacterium, Ruminococcus albus, Involving Two Mannoside Phosphorylases and Cellobiose 2-Epimerase. Ryosuke Kawahara, et al. J Biol Chem. 2012 Dec 7;287(50):42389-42399. PMC3516782, F5
Pathway figure: Metabolic pathway of mannan in R
